Equation: 6 Fe(III)-[cytochrome c] + NH4(+) + 2 H2O = 6 Fe(II)-[cytochrome c] + nitrite + 8 H(+)
Left side:
- 6 x Fe(III)-[cytochrome c]: GENERIC:14399; reactive part Fe(3+) (CHEBI:29034)
- NH4(+) [ammonium]: CHEBI:28938; formula H4N, charge 1; SMILES [NH4+]
- 2 x H2O [water]: CHEBI:15377; formula H2O, charge 0; SMILES O
Right side:
- 6 x Fe(II)-[cytochrome c]: GENERIC:10350; reactive part Fe(2+) (CHEBI:29033)
- nitrite: CHEBI:16301; formula NO2, charge -1; SMILES O=N[O-]
- 8 x H(+) [hydron]: CHEBI:15378; formula H, charge 1; SMILES [H+]
Reaction SMILES (left to right): [Fe+3].[Fe+3].[Fe+3].[Fe+3].[Fe+3].[Fe+3].[H][N+]([H])([H])[H].[H]O[H].[H]O[H]>>[Fe+2].[Fe+2].[Fe+2].[Fe+2].[Fe+2].[Fe+2].O=N[O-].[H+].[H+].[H+].[H+].[H+].[H+].[H+].[H+]
Status: approved, chemically balanced.

Enzymes curated in Swiss-Prot (79 proteins, 79 organisms):
- Escherichia coli (strain K12): nrfA (P0ABK9; experimental; PMID:11863430, PMID:18311941, PMID:20629638, PMID:9593308)
- Nitratidesulfovibrio vulgaris (strain ATCC 29579 / DSM 644 / CCUG 34227 / NCIMB 8303 / VKM B-1760 / Hildenborough) (Desulfovibrio vulgaris): nrfA (Q72EF3; experimental; PMID:11004582, PMID:17139260, PMID:18597779, PMID:25534748)
- Shewanella oneidensis (strain ATCC 700550 / JCM 31522 / CIP 106686 / LMG 19005 / NCIMB 14063 / MR-1): nrfA (Q8EAC7; experimental; PMID:22382353)
- Sulfurospirillum deleyianum: nrfA (Q9Z4P4; experimental; PMID:7999130)
- Thioalkalivibrio nitratireducens (strain DSM 14787 / UNIQEM 213 / ALEN2): nir (L0DSL2; experimental; PMID:16500161, PMID:22281743)
- Wolinella succinogenes (strain ATCC 29543 / DSM 1740 / CCUG 13145 / JCM 31913 / LMG 7466 / NCTC 11488 / FDC 602W) (Vibrio succinogenes): nrfA (Q9S1E5; experimental; PMID:18201106)
- Aliarcobacter butzleri (strain RM4018) (Arcobacter butzleri): nrfA (A8ERP8; by sequence model)
- Aliivibrio fischeri (strain ATCC 700601 / ES114) (Vibrio fischeri): nrfA (Q5E4J7; by sequence model)
- Aliivibrio fischeri (strain MJ11) (Vibrio fischeri): nrfA (B5FEY0; by sequence model)
- Aliivibrio salmonicida (strain LFI1238) (Vibrio salmonicida (strain LFI1238)): nrfA (B6EH98; by sequence model)
- Bacteroides fragilis (strain ATCC 25285 / DSM 2151 / CCUG 4856 / JCM 11019 / LMG 10263 / NCTC 9343 / Onslow / VPI 2553 / EN-2): nrfA (Q5LI95; by sequence model)
- Bacteroides fragilis (strain YCH46): nrfA (Q64ZA7; by sequence model)
- Bacteroides thetaiotaomicron (strain ATCC 29148 / DSM 2079 / JCM 5827 / CCUG 10774 / NCTC 10582 / VPI-5482 / E50): nrfA (Q8A7V7; by sequence model)
- Citrobacter koseri (strain ATCC BAA-895 / CDC 4225-83 / SGSC4696): nrfA (A8AN26; by sequence model)
- Desulfotalea psychrophila (strain LSv54 / DSM 12343): nrfA (Q6ARF1; by sequence model)
- Edwardsiella ictaluri (strain 93-146): nrfA (C5BES4; by sequence model)
- Escherichia coli (strain 55989 / EAEC): nrfA (B7LB19; by sequence model)
- Escherichia coli (strain ATCC 8739 / DSM 1576 / NBRC 3972 / NCIMB 8545 / WDCM 00012 / Crooks): nrfA (B1IUI1; by sequence model)
- Escherichia coli (strain K12 / DH10B): nrfA (B1XCV6; by sequence model)
- Escherichia coli (strain K12 / MC4100 / BW2952): nrfA (C5A163; by sequence model)
- Escherichia coli (strain SE11): nrfA (B6I5T8; by sequence model)
- Escherichia coli (strain SMS-3-5 / SECEC): nrfA (B1LPN5; by sequence model)
- Escherichia coli (strain UTI89 / UPEC): nrfA (Q1R3J6; by sequence model)
- Escherichia coli O127:H6 (strain E2348/69 / EPEC): nrfA (B7UPN8; by sequence model)
- Escherichia coli O139:H28 (strain E24377A / ETEC): nrfA (A7ZUU5; by sequence model)
- Escherichia coli O157:H7: nrfA (P0ABL0; by sequence model)
- Escherichia coli O157:H7 (strain EC4115 / EHEC): nrfA (B5Z1D1; by sequence model)
- Escherichia coli O17:K52:H18 (strain UMN026 / ExPEC): nrfA (B7NG13; by sequence model)
- Escherichia coli O1:K1 / APEC: nrfA (A1AIR1; by sequence model)
- Escherichia coli O45:K1 (strain S88 / ExPEC): nrfA (B7MJT8; by sequence model)
- Escherichia coli O6:H1 (strain CFT073 / ATCC 700928 / UPEC): nrfA (Q8CVI1; by sequence model)
- Escherichia coli O6:K15:H31 (strain 536 / UPEC): nrfA (Q0T9X8; by sequence model)
- Escherichia coli O7:K1 (strain IAI39 / ExPEC): nrfA (B7NSN2; by sequence model)
- Escherichia coli O8 (strain IAI1): nrfA (B7M7Y3; by sequence model)
- Escherichia coli O81 (strain ED1a): nrfA (B7N2T7; by sequence model)
- Escherichia coli O9:H4 (strain HS): nrfA (A8A7H1; by sequence model)
- Haemophilus ducreyi (strain 35000HP / ATCC 700724): nrfA (Q7VNX8; by sequence model)
- Haemophilus influenzae (strain 86-028NP): nrfA (Q4QLL8; by sequence model)
- Haemophilus influenzae (strain ATCC 51907 / DSM 11121 / KW20 / Rd): nrfA (P45017; by sequence model)
- Mannheimia haemolytica (Pasteurella haemolytica): nrfA (Q06PW6; by sequence model)
- Mannheimia succiniciproducens (strain KCTC 0769BP / MBEL55E): nrfA (Q65RI4; by sequence model)
- Maridesulfovibrio salexigens (strain ATCC 14822 / DSM 2638 / NCIMB 8403 / VKM B-1763) (Desulfovibrio salexigens): nrfA (C6BYZ2; by sequence model)
- Parabacteroides distasonis (strain ATCC 8503 / DSM 20701 / CIP 104284 / JCM 5825 / NCTC 11152): nrfA (A6L890; by sequence model)
- Pasteurella multocida (strain Pm70): nrfA (Q9CPL4; by sequence model)
- Pectobacterium atrosepticum (strain SCRI 1043 / ATCC BAA-672) (Erwinia carotovora subsp. atroseptica): nrfA (Q6D613; by sequence model)
- Pectobacterium carotovorum subsp. carotovorum (strain PC1): nrfA (C6DK80; by sequence model)
- Photobacterium profundum (strain SS9): nrfA (Q6LSQ7; by sequence model)
- Porphyromonas gingivalis (strain ATCC BAA-308 / W83): nrfA (Q7MTW1; by sequence model)
- Salmonella agona (strain SL483): nrfA (B5F2F2; by sequence model)
- Salmonella arizonae (strain ATCC BAA-731 / CDC346-86 / RSK2980): nrfA (A9MGK5; by sequence model)
- Salmonella choleraesuis (strain SC-B67): nrfA (Q57GV0; by sequence model)
- Salmonella dublin (strain CT_02021853): nrfA (B5FRF3; by sequence model)
- Salmonella enteritidis PT4 (strain P125109): nrfA (B5QZA1; by sequence model)
- Salmonella gallinarum (strain 287/91 / NCTC 13346): nrfA (B5R941; by sequence model)
- Salmonella heidelberg (strain SL476): nrfA (B4TEB5; by sequence model)
- Salmonella newport (strain SL254): nrfA (B4T1X2; by sequence model)
- Salmonella paratyphi A (strain AKU_12601): nrfA (B5BJZ8; by sequence model)
- Salmonella paratyphi A (strain ATCC 9150 / SARB42): nrfA (Q5PJ02; by sequence model)
- Salmonella paratyphi B (strain ATCC BAA-1250 / SPB7): nrfA (A9N1R7; by sequence model)
- Salmonella paratyphi C (strain RKS4594): nrfA (C0Q554; by sequence model)
- Salmonella schwarzengrund (strain CVM19633): nrfA (B4TRK5; by sequence model)
- Salmonella typhi: nrfA (Q8Z1Q9; by sequence model)
- Salmonella typhimurium (strain LT2 / SGSC1412 / ATCC 700720): nrfA (Q8ZKF5; by sequence model)
- Shewanella amazonensis (strain ATCC BAA-1098 / SB2B): nrfA (A1S3A0; by sequence model)
- Shewanella frigidimarina (strain NCIMB 400): nrfA (Q087T3; by sequence model)
- Shewanella putrefaciens (strain CN-32 / ATCC BAA-453): nrfA (A4Y382; by sequence model)
- Shewanella sediminis (strain HAW-EB3): nrfA (A8FRR9; by sequence model)
- Shewanella sp. (strain ANA-3): nrfA (A0KSX7; by sequence model)
- Shewanella sp. (strain MR-4): nrfA (Q0HMH8; by sequence model)
- Shewanella sp. (strain MR-7): nrfA (Q0HRB0; by sequence model)
- Shewanella sp. (strain W3-18-1): nrfA (A1RNQ3; by sequence model)
- Shewanella woodyi (strain ATCC 51908 / MS32): nrfA (B1KFU9; by sequence model)
- Shigella boydii serotype 18 (strain CDC 3083-94 / BS512): nrfA (B2TXA4; by sequence model)
- Shigella boydii serotype 4 (strain Sb227): nrfA (Q31TS5; by sequence model)
- Shigella flexneri: nrfA (Q83P93; by sequence model)
- Shigella sonnei (strain Ss046): nrfA (Q3YUR5; by sequence model)
- Vibrio parahaemolyticus serotype O3:K6 (strain RIMD 2210633): nrfA (Q87ND9; by sequence model)
- Vibrio vulnificus (strain CMCP6): nrfA (Q8D8E5; by sequence model)
- Vibrio vulnificus (strain YJ016): nrfA (Q7MM23; by sequence model)

Literature: PMID:10440380

Enzyme classification: EC 1.7.2.2, nitrite reductase (cytochrome; ammonia-forming)
Gene Ontology function: GO:0042279 nitrite reductase (cytochrome, ammonia-forming) activity
Cross-references: EcoCyc 1.7.2.2-RXN; MetaCyc 1.7.2.2-RXN; KEGG R05712
Rhea entry RHEA:13089.
